YDR541C (SGD:S000002949)
GO-CAM causal activity model. Organism: Saccharomyces cerevisiae S288C.

Annotated activities:
- YDR541C has aldehyde dehydrogenase (NADP+) activity [direct assay: PMID 25656103]
- YDR541C acts in response to furfural [mutant phenotype: PMID 25656103]
Other statements:
- YDR541C has no recorded location [no data found: GO_REF:0000015]